Organism: Pseudomonas aeruginosa PAO1
Source: PAMDB

## Proteins
cobalamin biosynthetic protein CobN (cobN, PA2944); precorrin-3 methylase (cobM, PA2948); Glutamyl-tRNA reductase (hemA, PA4666); precorrin isomerase CobH (cobH, PA2905); cobyric acid synthase (cobQ, PA1277); Delta-aminolevulinic acid dehydratase (hemB, PA5243); precorrin-6y-dependent methyltransferase CobL (cobL, PA2907); uroporphyrin-III C-methyltransferase S-adenosyl-L-methionine:uroporphyrinogen III (cobA, PA1778); Bifunctional adenosylcobalamin biosynthesis protein cobU (cobU, PA1279); Siroheme synthase (cysG, PA2611); cob(I)alamin adenosyltransferase (cobO, PA1272); Uroporphyrinogen-III synthase (hemD, PA5259); deacetylase of acs and cheY, regulates chemotaxis (cobB, PA1273); precorrin-3 methylase CobJ (cobJ, PA2903); NADH-dependent FMN reductase MsuE (msuE, PA2357); Glutamate-1-semialdehyde 2,1-aminomutase (hemL, PA3977); precorrin-2 methyltransferase CobI (cobI, PA2904); Glutamyl-tRNA synthetase (gltX, PA3134); Riboflavin biosynthesis protein ribF (ribF, PA4561); Porphobilinogen deaminase (hemC, PA5260); NirE (nirE, PA0510); hypothetical protein (PA2819); probable transcriptional regulator (PA3133)

## Metabolites
Hydrogen ion; ATP; GTP; AMP; ADP; Water; NADH; NADPH; NAD+; Co2+; Oxygen; NADP+; phosphate; Ammonium; diphosphate; Carbon dioxide; acetate; nicotinate; dialurate; 5,6-dimethylbenzimidazole; L-glutamate; Triphosphate; 5-Aminolevulinic acid; L-Glutamine; D-erythrose 4-phosphate; (S)-4-Amino-5-oxopentanoate; porphobilinogen; (R)-1-amino-2-propanol O-2-phosphate; GMP; α-ribazole 5'-phosphate; β-nicotinate D-ribonucleotide; riboflavin; S-Adenosylmethionine; S-Adenosylhomocysteine; FMN; FMNH(2); precorrin-8x; precorrin-5; precorrin-6B; precorrin-4; precorrin-6A; hydrogenobyrinate; precorrin-7; cob(I)yrinate a,c-diamide; cob(II)yrinate a,c-diamide; precorrin-3B; precorrin-1; precorrin-3A; hydrogenobyrinate a,c-diamide; preuroporphyrinogen; precorrin-2; uroporphyrinogen-III; adenosyl-cobyrinate a,c-diamide; adenosylcobyrate; coenzyme B12; adenosyl-cobinamide phosphate; adenosylcobalamin 5'-phosphate; adenosylcobinamide-GDP

Pathway: adenosylcobalamin biosynthesis II (late cobalt incorporation) (P381-PWY)